RPL26P36 (Homo sapiens): relations recorded in Comparative Toxicogenomics Database

RPL26P36 is affected by tunicamycin [PMID 29453283].